Other glycan degradation (ec00511)

Organism: Escherichia coli K-12 MG1655
Source: ECMDB

Proteins:
Beta-galactosidase (lacZ, b0344, P00722); Beta-galactosidase (lacZ, G0ZKW2); Beta-hexosaminidase (nagZ, b1107, P75949); Evolved beta-galactosidase subunit alpha (ebgA, b3076, P06864)